Chlorobenzene Degradation

ModelSEED biochemistry holds 22 reactions in this class.

Broader classes: Chloroaromatic Compound Degradation; Chlorinated Compound Degradation; Aromatic Compound Degradation; Degradation/Utilization/Assimilation

Pathways whose reactions all fall in this class (6):
- 1,2,4,5-tetrachlorobenzene degradation (2 reactions)
- 1,2,4-trichlorobenzene degradation (2 reactions)
- 1,2-dichlorobenzene degradation (2 reactions)
- 1,3-dichlorobenzene degradation (2 reactions)
- 1,4-dichlorobenzene degradation (12 reactions)
- chlorobenzene degradation (2 reactions)